ATG13 (Homo sapiens): relations recorded in PhosphoSitePlus

ATG13 has its phosphorylation controlled by CDK1 [PMID 23312004, 32516310]; ULK1 [PMID 21855797, 21983960, 23186163, 23312004, 24275569, 24590173 and 16 more].
ATG13 has its state changed by ULK1 [PMID 10995454, 19211835, 19225150, 19225151, 21855797, 21983960 and 20 more].